Urea degradation in Streptococcus thermophilus (strain ATCC BAA-250 / LMG 18311)

Class: Nitrogen metabolism

Sub-pathway: CO(2) and NH(3) from urea (urease route)
Step 1 of 1: Urease subunit gamma, gene ureA (stu0281), UniProt Q5M609, EC 3.5.1.5
  urea + 2 H2O + H(+) = hydrogencarbonate + 2 NH4(+) [RHEA:20557]
  Location: Cytoplasm
  Evidence for the pathway: by sequence model
Step 1 of 1: Urease subunit beta, gene ureB (stu0282), UniProt Q5M608, EC 3.5.1.5
  urea + 2 H2O + H(+) = hydrogencarbonate + 2 NH4(+) [RHEA:20557]
  Location: Cytoplasm
  Evidence for the pathway: by sequence model
Step 1 of 1: Urease subunit alpha, gene ureC (stu0283), UniProt Q5M607, EC 3.5.1.5
  urea + 2 H2O + H(+) = hydrogencarbonate + 2 NH4(+) [RHEA:20557]
  Cofactors: Ni cation
  Location: Cytoplasm
  Evidence for the pathway: by sequence model
